# Nptxr
Organism: Mus musculus
Protein name: Neuronal pentraxin receptor

Ligands in cell-cell communication lists:
- Nptx1 (Neuronal pentraxin-1): listed by CellTalkDB, ConnectomeDB2025, LIANA mouse consensus; inferred from the human pair; PMID 10748068, 9261167
- Nptx2 (Neuronal pentraxin-2): listed by CellTalkDB, ConnectomeDB2025, LIANA mouse consensus; inferred from the human pair; PMID 10748068, 30833544, 9261167